Pathway: XMP biosynthesis via salvage pathway
Organism: Bacillus cereus (strain AH187)

Class: Purine metabolism

Sub-pathway: XMP from xanthine
Step 1 of 1: Xanthine phosphoribosyltransferase, gene xpt (BCAH187_A1737), UniProt B7HL82, EC 2.4.2.22
  XMP + diphosphate = xanthine + 5-phospho-alpha-D-ribose 1-diphosphate [RHEA:10800]
  Location: Cytoplasm
  Evidence for the pathway: by sequence model
